P4/MPA to PR-RAS-ERK signaling pathway
KEGG network element N01361, Homo sapiens
Type: Env factor

[Definition]
(P4,MPA) -> (PGR+SRC) -> GRB2 -> SOS -> RAS -> RAF -> MEK -> ERK -> CCND1

[Steps]
1. (P4,MPA) (Progesterone, Medroxyprogesterone acetate) activates (PGR+SRC).
2. (PGR+SRC) activates GRB2.
3. GRB2 activates SOS (SOS1, SOS2).
4. SOS activates RAS (HRAS, KRAS, NRAS).
5. RAS activates RAF (ARAF, BRAF, RAF1).
6. RAF activates MEK (MAP2K1, MAP2K2).
7. MEK activates ERK (MAPK1, MAPK3).
8. ERK activates CCND1.

[Perturbants]
- C00410 (P4)  Progesterone
- C08150 (MPA)  Medroxyprogesterone acetate

[Genes]
- PGR; progesterone receptor (GeneID 5241)
- SRC; SRC proto-oncogene, non-receptor tyrosine kinase (GeneID 6714)
- GRB2; growth factor receptor bound protein 2 (GeneID 2885)
- SOS1; SOS Ras/Rac guanine nucleotide exchange factor 1 (GeneID 6654)
- SOS2; SOS Ras/Rho guanine nucleotide exchange factor 2 (GeneID 6655)
- HRAS; HRas proto-oncogene, GTPase (GeneID 3265)
- KRAS; KRAS proto-oncogene, GTPase (GeneID 3845)
- NRAS; NRAS proto-oncogene, GTPase (GeneID 4893)
- ARAF; A-Raf proto-oncogene, serine/threonine kinase (GeneID 369)
- BRAF; B-Raf proto-oncogene, serine/threonine kinase (GeneID 673)
- RAF1; Raf-1 proto-oncogene, serine/threonine kinase (GeneID 5894)
- MAP2K1; mitogen-activated protein kinase kinase 1 (GeneID 5604)
- MAP2K2; mitogen-activated protein kinase kinase 2 (GeneID 5605)
- MAPK1; mitogen-activated protein kinase 1 (GeneID 5594)
- MAPK3; mitogen-activated protein kinase 3 (GeneID 5595)
- CCND1; cyclin D1 (GeneID 595)

[Network maps]
- ERK signaling (cancer) (nt06210)

[Pathways]
- Chemical carcinogenesis - receptor activation (hsa05207)

[Diseases]
- Breast cancer (H00031)

[References]
- Boonyaratanakornkit V et al. Extranuclear signaling by sex steroid receptors and clinical implications in breast cancer. Mol Cell Endocrinol 466:51-72 (2018) doi:10.1016/j.mce.2017.11.010
- Boonyaratanakornkit V et al. The role and mechanism of progesterone receptor activation of extra-nuclear signaling pathways in regulating gene transcription and cell cycle progression. Steroids 73:922-8 (2008) doi:10.1016/j.steroids.2008.01.010
- Boonyaratanakornkit V et al. Progesterone receptor contains a proline-rich motif that directly interacts with SH3 domains and activates c-Src family tyrosine kinases. Mol Cell 8:269-80 (2001) doi:10.1016/s1097-2765(01)00304-5
- Ballare C et al. Two domains of the progesterone receptor interact with the estrogen receptor and are required for progesterone activation of the c-Src/Erk pathway in mammalian cells. Mol Cell Biol 23:1994-2008 (2003) doi:10.1128/mcb.23.6.1994-2008.2003
